MNXR187297: reaction in the MetaNetX namespace

Reaction: H(+) + O2 + NADPH + 2-((2-(1,3-dioxan-2-yl)ethyl)thio)-5-phenyl-1,3,4-oxadiazole = NADP(+) + 2-[2-(1,3-dioxan-2-yl)ethanesulfinyl]-5-phenyl-1,3,4-oxadiazole + H2O
Mass and charge balanced.
Compounds:
- H(+) (MNXM1; mnx:PROTON), H, charge 1, SMILES [H+]
- O2 (MNXM735438; chebi:15379), O2, charge 0, SMILES O=O
- NADPH (MNXM738702; chebi:57783), C21H26N7O17P3, charge -4, SMILES NC(=O)C1=CN([C@@H]2O[C@H](COP(=O)([O-])OP(=O)([O-])OC[C@H]3O[C@@H](N4C=NC5=C4N=CN=C5N)[C@H](OP(=O)([O-])[O-])[C@@H]3O)[C@@H](O)[C@H]2O)C=CC1
- 2-((2-(1,3-dioxan-2-yl)ethyl)thio)-5-phenyl-1,3,4-oxadiazole (MNXM818468; metacycM:CPD-20001), C14H16N2O3S, charge 0, SMILES C1=CC=C(C2=NN=C(SCCC3OCCCO3)O2)C=C1
- NADP(+) (MNXM5; chebi:58349), C21H25N7O17P3, charge -3, SMILES NC(=O)C1=CC=C[N+]([C@@H]2O[C@H](COP(=O)([O-])OP(=O)([O-])OC[C@H]3O[C@@H](N4C=NC5=C4N=CN=C5N)[C@H](OP(=O)([O-])[O-])[C@@H]3O)[C@@H](O)[C@H]2O)=C1
- 2-[2-(1,3-dioxan-2-yl)ethanesulfinyl]-5-phenyl-1,3,4-oxadiazole (MNXM818469; metacycM:CPD-20002), C14H16N2O4S, charge 0, SMILES O=S(CCC1OCCCO1)C1=NN=C(C2=CC=CC=C2)O1
- H2O (WATER; mnx:WATER), H2O, charge 0, SMILES [H]O[H]
EC numbers: 1.14.13

The same reaction in each source database:
- MetaCyc RXN-18718: 2-((2-(1,3-dioxan-2-yl)ethyl)thio)-5-phenyl-1,3,4-oxadiazole + NADPH + dioxygen + H+ => 2-[2-(1,3-dioxan-2-yl)ethanesulfinyl]-5-phenyl-1,3,4-oxadiazole + NADP+ + H2O
- ModelSEED rxn47155: NADPH + O2 + H+ + 2-((2-(1,3-dioxan-2-yl)ethyl)thio)-5-phenyl-1,3,4-oxadiazole = H2O + NADP + 2-[2-(1,3-dioxan-2-yl)ethanesulfinyl]-5-phenyl-1,3,4-oxadiazole
